dihydrocarveol dehydrogenase
EC 1.1.1.296
Class: Oxidoreductases > Acting on the CH-OH group of donors > With NAD+ or NADP+ as acceptor
Systematic name: menth-8-en-2-ol:NAD+ oxidoreductase
Also called: carveol dehydrogenase (ambiguous)

## Reaction
* menth-8-en-2-ol + NAD+ = menth-8-en-2-one + NADH + H+

## Reactions in KEGG
* (1R,2R,4R)-Dihydrocarveol + NAD+ <=> (1R,4R)-Dihydrocarvone + NADH + H+ (R06376)
* (1R,2R,4S)-Iso-dihydrocarveol + NAD+ <=> (1R,4S)-Iso-dihydrocarvone + NADH + H+ (R06377)
* (1R,2S,4R)-Neo-dihydrocarveol + NAD+ <=> (1R,4R)-Dihydrocarvone + NADH + H+ (R06378)
* (1R,2S,4S)-Neoiso-dihydrocarveol + NAD+ <=> (1R,4S)-Iso-dihydrocarvone + NADH + H+ (R06379)
* (1S,2R,4S)-Neo-dihydrocarveol + NAD+ <=> (1S,4S)-Dihydrocarvone + NADH + H+ (R06385)
* (1S,2S,4R)-Iso-dihydrocarveol + NAD+ <=> (1S,4R)-Iso-dihydrocarvone + NADH + H+ (R06382)
* (1S,2S,4S)-Dihydrocarveol + NAD+ <=> (1S,4S)-Dihydrocarvone + NADH + H+ (R06383)
* (1S,2R,4R)-Neoiso-dihydrocarveol + NAD+ <=> (1S,4R)-Iso-dihydrocarvone + NADH + H+ (R06384)
* 1,6-Dihydrocarveol + NAD+ <=> Dihydrocarvone + NADH + H+ (R08918)

## Substrates
* menth-8-en-2-ol; NAD+

## Products
* menth-8-en-2-one; NADH; H+

## Pathways
* Limonene and pinene degradation (map00903)

## Comment
* This enzyme from the Gram-positive bacterium Rhodococcus erythropolis DCL14 forms part of the carveol and dihydrocarveol degradation pathway. The enzyme accepts all eight stereoisomers of menth-8-en-2-ol as substrate, although some isomers are converted faster than others. The preferred substrates are (+)-neoisodihydrocarveol, (+)-isodihydrocarveol, (+)-dihydrocarveol and (-)-isodihydrocarveol.

## History
* EC 1.1.1.296 created 2008

## References
* van der Werf MJ and Boot AM. Metabolism of carveol and dihydrocarveol in Rhodococcus erythropolis DCL14. Microbiology 146 ( Pt 5):1129-41 (2000) PMID:10832640
